RORA: innate immunity interactions
Curated in InnateDB. Organism: Homo sapiens.

- RORA physically associates with COPS5 (physical association). two hybrid, PMID 15604093
- RORA physically associates with FOXP3 (physical association; FOXP3 DNA). two hybrid, PMID 18354202
- RORA physically associates with LSP1 (physical association). two hybrid, PMID 15604093
- RORA physically associates with MAP4 (physical association). two hybrid, PMID 15604093
- RORA physically associates with NME1 (physical association). two hybrid, PMID 8858107
- RORA physically associates with Nme1 (physical association). two hybrid, PMID 8858107
- RORA physically associates with PNRC1 (physical association). two hybrid, PMID 15604093
- RORA physically associates with PNRC2 (physical association). two hybrid, PMID 15604093
- RORA physically associates with PRDM7 (physical association). two hybrid, PMID 15604093
- RORA physically associates with PROX1 (physical association). two hybrid, PMID 15604093
- RORA physically associates with PSMC5 (physical association). two hybrid, PMID 15604093
- RORA physically associates with SRC (physical association). two hybrid, PMID 15604093